MNXR108137: 5,6,7,8-tetrahydromethanopterin 5,6-oxidoreductase

Reaction: 5,6,7,8-tetrahydromethanopterin (MNXM1103753) + NADP(+) (MNXM5) = H(+) (MNXM1) + 7,8-dihydromethanopterin (MNXM3586) + NADPH (MNXM738702)
Mass and charge balanced.
Compounds:
- 5,6,7,8-tetrahydromethanopterin (MNXM1103753; chebi:58103), C30H42N6O16P, charge -3, SMILES C[C@@H]1NC2=C(N[C@H]1[C@@H](C)NC1=CC=C(C[C@H](O)[C@H](O)[C@H](O)CO[C@H]3O[C@H](COP(=O)([O-])O[C@@H](CCC(=O)[O-])C(=O)[O-])[C@@H](O)[C@H]3O)C=C1)C(=O)NC(N)=N2
- NADP(+) (MNXM5; chebi:58349), C21H25N7O17P3, charge -3, SMILES NC(=O)C1=CC=C[N+]([C@@H]2O[C@H](COP(=O)([O-])OP(=O)([O-])OC[C@H]3O[C@@H](N4C=NC5=C4N=CN=C5N)[C@H](OP(=O)([O-])[O-])[C@@H]3O)[C@@H](O)[C@H]2O)=C1
- H(+) (MNXM1; mnx:PROTON), H, charge 1, SMILES [H+]
- 7,8-dihydromethanopterin (MNXM3586; chebi:72788), C30H40N6O16P, charge -3, SMILES C[C@@H]1NC2=C(N=C1[C@@H](C)NC1=CC=C(C[C@H](O)[C@H](O)[C@H](O)CO[C@H]3O[C@H](COP(=O)([O-])O[C@@H](CCC(=O)[O-])C(=O)[O-])[C@@H](O)[C@H]3O)C=C1)C(=O)NC(N)=N2
- NADPH (MNXM738702; chebi:57783), C21H26N7O17P3, charge -4, SMILES NC(=O)C1=CN([C@@H]2O[C@H](COP(=O)([O-])OP(=O)([O-])OC[C@H]3O[C@@H](N4C=NC5=C4N=CN=C5N)[C@H](OP(=O)([O-])[O-])[C@@H]3O)[C@@H](O)[C@H]2O)C=CC1
EC numbers: 1.5.1.47 (dihydromethanopterin reductase [NAD(P)(+)])

The same reaction in each source database:
- KEGG R03388 (5,6,7,8-tetrahydromethanopterin 5,6-oxidoreductase): 5,6,7,8-Tetrahydromethanopterin + NADP+ <=> 7,8-Dihydromethanopterin + H+ + NADPH
- Rhea 35819: 5,6,7,8-tetrahydromethanopterin + NADP(+) = 7,8-dihydromethanopterin + NADPH + H(+)
- ModelSEED rxn02430 (R03388; 5,6,7,8-tetrahydromethanopterin 5,6-oxidoreductase): NADP + H4MPT = NADPH + H+ + 7,8-Dihydromethanopterin
